Regulon: GntR1 regulon
Species: Oenococcus oeni PSU-1
Database: RegPrecise 3
Biological process: Gluconate utilization
Effector: Gluconate
Regulator family: RpiR
Regulator locus tag: OEOE_1524
Regulog: GntR1 - Lactobacillaceae
Regulator type: Transcription factor
Size: 2 genes in 2 operons
Method: comparative genomics reconstruction; positions are relative to the first gene's start codon

Regulated operons:
Operon gntZ
  Sites: TATGTAAATATTTTACACG at -78 (score 5.6); TGAGTAAAAAAATTACATA at -46 (score 5.4)
  gntZ (OEOE_1523): 6-phosphogluconate dehydrogenase, decarboxylating (EC 1.1.1.44)
Operon gntR1
  Sites: TATGTAATTTTTTTACTCA at -64 (score 5.4); CGTGTAAAATATTTACATA at -32 (score 5.6)
  gntR1 (OEOE_1524): Gluconate utilization transcriptional regulator GntR1, RpiR family
